TRIM40 (tripartite motif containing 40)
Signalling relations curated in SPIKE. Organism: Homo sapiens.

Upstream: ATR regulates (effect not stated) TRIM40 by phosphorylation. QIN [Mu 2007, PMID 17478428]